NPBWR1 (neuropeptides B/W receptor 1)
Signalling relations curated in SPIKE. Organism: Homo sapiens.

- Member of: Rhodopsin-gamma (family)